Organism: Homo sapiens
Source: UniProt tissue, tissue

Members (2):
- KCNH6, KCNH7

Category: Prolactin-secreting adenomas